Relations of Homo sapiens SPINT2 in Comparative Toxicogenomics Database, through Pathway Commons
Gene-to-gene relations here were derived automatically, often by joining two papers through a shared chemical. They need not mean that one gene acts on the other.

SPINT2 has its expression controlled by NAT10 [PMID 35877022]; PPARA [PMID 19710929].
SPINT2 is affected by 5-aza-2'-deoxycytidine [PMID 21095227, 23300844]; Aflatoxin B2 alpha [PMID 30157460]; Arsenic Trioxide [PMID 20458559]; Delta(9)-tetrahydrocannabinol [PMID 18454173]; N-methyl-4-phenylpyridinium [PMID 24810058]; N-methyl-N'-nitro-N-nitrosoguanidine [PMID 12634122]; aflatoxin B1 [PMID 30157460]; all-trans-retinoic acid [PMID 21934132, 23724009]; benzo[a]pyrene [PMID 27901495]; benzo[e]pyrene [PMID 30157460]; bicalutamide [PMID 15790403]; bis(2-ethylhexyl) phthalate [PMID 31163220]; bisphenol A [PMID 31601247]; butan-1-ol [PMID 29432896]; calcitriol [PMID 26485663]; carbamazepine [PMID 25979313]; chloropicrin [PMID 26352163, 28476498]; cisplatin [PMID 23300844]; copper(II) sulfate [PMID 19549813]; doxorubicin [PMID 29803840]; ethanol [PMID 29432896]; hydrogen peroxide [PMID 12419474]; lead(0) [PMID 28903495]; methapyrilene [PMID 30157460]; methylmercury chloride [PMID 23179753].
SPINT2 is affected by nickel atom [PMID 14575637]; nickel sulfate [PMID 22714537]; paclitaxel [PMID 19682730]; pirinixic acid [PMID 19710929]; sodium arsenite [PMID 12634122, 29361514, 36209798]; sunitinib [PMID 31533062]; tert-butyl hydroperoxide [PMID 12419474, 15336504]; trichostatin A [PMID 14575637]; valproic acid [PMID 25979313].